St3gal4, ST3 beta-galactoside alpha-2,3-sialyltransferase 4 (Rattus norvegicus)

Lipid-related gene in the LIPID MAPS Proteome Database (LMP013497). Gene ID 363040. UniProt P61131.

Synonyms: siat4c;
Map Location: 8q21
EC Number: 2.4.99.-
Summary: plasma membrane-specific alpha 2,3- sialic acid transporter; may be important for protein amino acid glycosylation [RGD, Feb 2006]
Catalytic Activity: CMP-N-acetylneuraminate + beta-D-galactosyl- 1,4-N-acetyl-D-glucosaminyl-glycoprotein = CMP + alpha-N- acetylneuraminyl-2,3-beta-D-galactosyl-1,4-N-acetyl-D- glucosaminyl-glycoprotein.
Function: It may catalyze the formation of the NeuAc-alpha-2,3- Gal-beta-1,3-GalNAc- or NeuAc-alpha-2,3-Gal-beta-1,3-GlcNAc- sequences found in terminal carbohydrate groups of glycoproteins and glycolipids
Pathway: Protein modification; protein glycosylation.
Similarity: Belongs to the glycosyltransferase 29 family
Subcellular Location: Golgi apparatus, Golgi stack membrane {ECO:0000250}; Single-pass type II membrane protein . Note=Membrane-bound form in trans cisternae of Golgi
KEGG pathways: Glycosphingolipid biosynthesis - lacto and neolacto series; Metabolic pathways
Reactome pathways: Asparagine N-linked glycosylation; Biosynthesis of the N-glycan precursor (dolichol lipid-linked oligosaccharide, LLO) and transfer to a nascent protein; Disease; Glycogen storage diseases; Glycosaminoglycan metabolism; Keratan sulfate biosynthesis; Keratan sulfate/keratin metabolism; Metabolism; Metabolism of carbohydrates; Metabolism of proteins; MPS I - Hurler syndrome; MPS II - Hunter syndrome; MPS IIIA - Sanfilippo syndrome A; MPS IIIB - Sanfilippo syndrome B; MPS IIIC - Sanfilippo syndrome C; MPS IIID - Sanfilippo syndrome D; MPS IV - Morquio syndrome A; MPS IV - Morquio syndrome B; MPS IX - Natowicz syndrome; MPS VII - Sly syndrome; MPS VI - Maroteaux-Lamy syndrome; Mucopolysaccharidoses; Myoclonic epilepsy of Lafora; N-Glycan antennae elongation; N-glycan antennae elongation in the medial/trans-Golgi; O-linked glycosylation; O-linked glycosylation of mucins; Post-translational protein modification; Pre-NOTCH Expression and Processing; Pre-NOTCH Processing in Golgi; Sialic acid metabolism; Signaling by NOTCH; Signal Transduction; Synthesis of substrates in N-glycan biosythesis; Termination of O-glycan biosynthesis; Transport to the Golgi and subsequent modification
GO function: beta-galactoside (CMP) alpha-2,3-sialyltransferase activity (IEA); monosialoganglioside sialyltransferase activity (IDA)
GO process: cognition (IEA); protein glycosylation (IEA); sialylation (IDA)
GO component: extracellular vesicular exosome (IEA); integral component of Golgi membrane (IEA)
Domains: Glycosyl transferase, family 29; Sialyltransferase